Left side:
- D-ribitol 1-phosphate [D-ribitol 1-phosphate(2−)]: CHEBI:87817; formula C5H11O8P, charge -2; SMILES O=P([O-])([O-])OC[C@H](O)[C@H](O)[C@H](O)CO
- H2O [water]: CHEBI:15377; formula H2O, charge 0; SMILES O
Right side:
- ribitol: CHEBI:15963; formula C5H12O5, charge 0; SMILES OC[C@@H](O)[C@@H](O)[C@@H](O)CO
- phosphate [hydrogenphosphate]: CHEBI:43474; formula HO4P, charge -2; SMILES O=P([O-])([O-])O
Reaction SMILES (left to right): O=P([O-])([O-])OC[C@H](O)[C@H](O)[C@H](O)CO.[H]O[H]>>OC[C@@H](O)[C@@H](O)[C@@H](O)CO.O=P([O-])([O-])O
Status: approved, chemically balanced.

Enzymes curated in Swiss-Prot (1 proteins, 1 organisms):
- Bacteroides thetaiotaomicron (strain ATCC 29148 / DSM 2079 / JCM 5827 / CCUG 10774 / NCTC 10582 / VPI-5482 / E50): BT_0970, D-ribitol-5-phosphate phosphatase (Q8A947; experimental; PMID:25513739)

Literature: PMID:25513739

These participants make up RHEA:47652: D-ribitol 1-phosphate + H2O = ribitol + phosphate
